Caption: Keap1-Nrf2-ARE pathway in non-stressed, oxidative stress state and HCC cells. Keap1 has three characteristic domains: BTB, IVR and DGR domains. In the unstressed condition, Keap1 promotes Nrf2 degradation so that the level of Nrf2 remains very low. During oxidative stress, Nrf2 gets activated to maintain redox homeostasis. In HCC, sustained Nrf2 activation leads to cellular proliferation and resistance against drugs.
Paper: Dysregulation of Nrf2 in Hepatocellular Carcinoma: Role in Cancer Progression and Chemoresistance. Azhwar Raghunath, et al. Cancers (Basel). 2018 Dec;10(12):481. PMC6315366, F2
Pathway figure: Keap1-Nrf2-ARE pathway in non-stressed, oxidative stress state and HCC cells
